Dual role of the hexosamine biosynthetic pathway in cardiac physiology and pathophysiology
The dual role of the hexosamine biosynthetic pathway in cardiac physiology and pathophysiology. Megan Cairns, et al. Front Endocrinol (Lausanne). 2022;13:984342. PMC9637655, F1

Influence of the HBP on ischemia-reperfusion injury. Glc, glucose; HBP, hexosamine biosynthetic pathway; Xbp1, X-box–binding protein-1; Ca2+, calcium; VDAC, voltage-dependent anion channels; CD36, cluster of differentiation 36; CPT1, carnitine palmitoyltransferase-1B; OGT, O-GlcNAc transferase; OGA, O-GlcNAcase; NAG, 1,2 dideoxy-2’-methyl-α-D-glycopyranoso-[2,1-d]-∆2’-thiazoline. Created with BioRender.com .

Possible Homo sapiens genes, matched automatically to the figure's text: XBP1, CPT1B, OGA
Possible Mus musculus genes, matched automatically to the figure's text: Xbp1, Cpt1b, Ogt, Oga
